TPP regulon
Clostridium scindens ATCC 35704, RegPrecise 3

Biological process: Thiamine biosynthesis
Effector: Thiamine pyrophosphate
Regulator family: RF00059
Regulog: TPP - Clostridiaceae
Regulator type: RNA regulatory element
Size: 7 genes in 3 operons
Method: comparative genomics reconstruction; positions are relative to the first gene's start codon

Regulated operons:
Operon thiT
  Element: ATAAGACCCATATGG... at -188 (score 57.1)
  thiT (CLOSCI_02958): Substrate-specific component ThiT of thiamin ECF transporter
Operon thiS-thiF-thiG-thiH-thiE
  Element: AAATTGAACAGGGGA... at -319 (score 58.8)
  thiS (CLOSCI_02950): thiamine biosynthesis protein ThiS
  thiF (CLOSCI_02951): Sulfur carrier protein adenylyltransferase ThiF
  thiG (CLOSCI_02952): Thiazole biosynthesis protein ThiG
  thiH (CLOSCI_02953): Thiazole biosynthesis protein ThiH
  thiE (CLOSCI_02954): Thiamin-phosphate pyrophosphorylase (EC 2.5.1.3)
Operon thiC
  Element: AGGAACAACAGGGGT... at -234 (score 57.8)
  thiC (CLOSCI_03456): Thiamine biosynthesis protein ThiC
